Endothelial dysfunction and angiogenesis impairment in the ageing vasculature
Endothelial dysfunction and angiogenesis impairment in the ageing vasculature. Zoltan Ungvari, et al. Nat Rev Cardiol. 2018 Sep;15(9):555-565. PMC6612360, F1

In aged endothelial cells increased levels of ROS generated by NOX oxidases (stimulated by elevated TNFα levels and/or by the activated local renin-angiotensin system [RAS] in the vascular wall) and mitochondria decrease the bioavailability of NO by forming ONOO-. Lack of NO leads to vasodilator dysfunction, whereas nitrative stress leads to PARP-1 activation, which contributes to NAD+ depletion. Impaired activity of NAD+ dependent pro-survival factor SIRT1 and the Nrf2-dependent antioxidant defense pathway exacerbates vascular oxidative stress and endothelial dysfunction in aging. The model predicts that in addition to these cell-autonomous mechanisms age-related deficiency of circulating IGF-1 and other vasoprotective factors confers pro-oxidative vascular effects in aging.

Automatic matches of the figure's words to Homo sapiens gene names (unchecked): PARP11, SIRT1, MTOR, IGF1
